A biochemical reaction

Equation
(E)-1-(Glutathione-S-yl)-omega-(methylthio)butylhydroximate + H2O <=> (E)-1-(L-Cysteinylglycine-S-yl)-N-hydroxy-omega-(methylsulfanyl)butan-1-imine + L-Glutamate

This reaction is (E)-1-(glutathione-S-yl)-omega-(methylthio)butylhydroximate gamma-glutamylhydrolase.
KEGG reaction R13763
